Reaction: G13036 + H2O <=> G13037 + Sulfate
KEGG reaction R07814

Equation:
G13036 + H2O <=> G13037 + Sulfate

Compounds:
  H2O (C00001, H2O)
  Sulfate (C00059, H2SO4)

Pathways:
  Glycosaminoglycan degradation (map00531)
  Metabolic pathways (map01100)

Modules:
  Heparan sulfate degradation (M00078)

Enzymes:
  N-sulfoglucosamine sulfohydrolase (EC 3.10.1.1)

Orthologs:
  N-sulfoglucosamine sulfohydrolase (SGSH, K01565): human SGSH
